# The Nuclear Receptor Coactivator 7 (NCOA7) Family (TC 8.A.126)

Transporter Classification Database family. Class 8: Accessory Factors Involved in Transport; subclass 8.A: Auxiliary transport proteins.

The Nuclear Receptor Coactivator 7 (NCOA7) Family Interferons (IFNs) mediate cellular defence against viral pathogens by upregulation of IFN-stimulated genes whose products interact with viral components or alter cellular physiology to suppress viral replication. Among the IFN-stimulated genes that can inhibit influenza A virus are the myxovirus resistance 1 GTPase and IFN-induced transmembrane protein 3. (Doyle et al. 2018) demonstrated that the IFN-inducible 219-amino acid short isoform of the full length (942 aas) human nuclear receptor coactivator 7 (NCOA7; TC# 8.A.58.1.3) is an inhibitor of influenza A virus and other viruses that enter the cell by endocytosis. NCOA7 interacts with the vacuolar H+-ATPase (V-ATPase), and its expression promotes cytoplasmic vesicle acidification, lysosomal protease activity and the degradation of endocytosed antigens. Step-wise dissection of the IAV entry pathway demonstrated that NCOA7 inhibits fusion of the viral and endosomal membranes and subsequent nuclear translocation of viral ribonucleoproteins (Doyle et al. 2018). Therefore, NCOA7 provides a mechanism for immune regulation of endolysosomal physiology that not only suppresses viral entry into the cytosol from this compartment but may also regulate other V-ATPase-associated cellular processes, such as physiological adjustments to nutritional status, or the maturation and function of antigen-presenting cells.